Text mining of the figure suggests these Homo sapiens genes: CYP7A1, CYP27A1, SLC67A1, SAFB, G6PC1, G6PC2, G6PC3, NR1H4, PCK2

Caption: Feeding or postprandial conditions increase hepatic cholesterol levels, stimulating bile acid production via the classical pathway through CYP7A1, HSD3B7, CYP8B1, AKR1D1/4, and CYP27A1. The increased bile acid pool activates hepatic FXR to suppress G6Pase, PEPCK, long-chain fatty acid production, and gluconeogenesis, which subsequently increases insulin sensitivity. FXR, farnesoid X receptor
Paper: The physiology of MASLD: molecular pathways between liver and adipose tissues. Wang-Hsin Lee, et al. Clin Sci (Lond). 2025 Sep 24;139(18). PMC12599261, F4
Pathway figure: Bile acid-FXR pathway in the liver during feeding
